Mycn (MGI:MGI:97357)
Organism: Mus musculus
Type: Gene Ontology causal activity model

Annotated activities:
- Mycn acts causally upstream of or within embryonic skeletal system morphogenesis [mutant phenotype: PMID 17360777]
- Mycn acts causally upstream of or within positive regulation of programmed cell death [mutant phenotype: PMID 17360777]
- Mycn acts causally upstream of or within lung development (results in development of right lung epithelium) [mutant phenotype: PMID 15716345]
- Mycn acts causally upstream of or within lung development (results in development of left lung epithelium) [mutant phenotype: PMID 15716345]
- Mycn acts causally upstream of or within branching morphogenesis of an epithelial tube [mutant phenotype: PMID 15716345]
- Mycn acts causally upstream of or within embryonic digit morphogenesis [mutant phenotype: PMID 17360777]
- Mycn acts causally upstream of or within cartilage condensation [mutant phenotype: PMID 17360777]
- Mycn acts causally upstream of or within positive regulation of cell population proliferation [mutant phenotype: PMID 15716345]
- Mycn acts causally upstream of or within positive regulation of mesenchymal cell proliferation [mutant phenotype: PMID 17360777]
- Mycn acts causally upstream of or within regulation of inner ear auditory receptor cell differentiation [genetic interaction: PMID 23022312]
- Mycn acts causally upstream of or within negative regulation of astrocyte differentiation [direct assay: PMID 18640244]
- Mycn has protein binding; input Max [physical interaction: PMID 10229200]
Other statements:
- Mycn (located in nucleus) [direct assay: PMID 15716345]